3-(2,4-Cyclopentadien-1-ylidene)pregn-4-en-20-one
KEGG compound C14968

Properties
Formula: C26H34O
Exact mass: 362.261
Mol weight: 362.5476

Cross-references
PubChem: 17395966
ChEBI: 79492
NIKKAJI: J1.496.209C
